Pathway figure: Nickel centred H+ reduction catalysis in a model of [NiFe] Hydrogenase
Paper: Nickel centred H+ reduction catalysis in a model of [NiFe] Hydrogenase. Deborah Brazzolotto, et al. Nat Chem. ;8(11):1054-1060. PMC5493981, Figure 5
Possible Homo sapiens genes, matched automatically to the figure's text: CP, STAB2, NOC2L

Caption: Proposed catalytic pathway for H2 evolution mediated by LN2S2NiIIFeII at the catalytic wave. After a one-electron reduction, LN2S2NiIIFeII generates LN2S2NiIFeII, a mimic of the Ni-L state, which is then further reduced to afford the metal-radical complex LN2S2•NiIFeII. The latter reacts with protons to yield the metal-hydride complex LN2S2NiII(H)FeII, a model of Ni-R, which is protonated to produce H2 with concomitant regeneration of the initial LN2S2NiIIFeII complex.
